Enzyme: PRKAA1
Organism: Homo sapiens
Modification: phosphorylation
Protein name: 5'-AMP-activated protein kinase catalytic subunit alpha-1

Substrates and sites (the sources may list a subunit or partner of the modifying enzyme):
ACACA: Ser22 [HPRD, KEA; PMID 11052978, 18212344, 18669648, 18707149, 18767875, 19651622, 20068231, 20166139, 2900138]; Ser23 [HPRD; PMID 11052978, 18212344, 18669648, 18707149, 18767875, 19651622, 20068231, 20166139, 2900138]; Ser80 [HPRD, KEA, PhosphoSite, SIGNOR; PMID 18212344, 18669648, 18707149, 18767875, 19651622, 20068231, 20166139, 2900138, 7907095, 11052978, 12015362, 29899443]; Ser117 [HPRD, KEA, PhosphoSite, phosphoELM; PMID 11052978, 18212344, 18669648, 18707149, 18767875, 19651622, 20068231, 20166139, 2900138]; Ser1123 [KEA; PMID 2900138, 7907095]; Ser1138 [KEA; PMID 7915280]; Ser1143 [KEA; PMID 2900138, 7907095]; Ser1158 [KEA; PMID 7915280]; Ser1201 [HPRD, KEA, SIGNOR; PMID 2900138, 7907095]; Ser1216 [KEA; PMID 7915280]; Ser1238 [HPRD, KEA, PhosphoSite, phosphoELM; PMID 2900138, 7907095]; Ser1253 [KEA; PMID 7915280]
ACACB: Ser221 [KEA; PMID 12488245]; Ser222 [HPRD, PhosphoSite, phosphoELM]
ACSS2: Ser659 [PhosphoSite, SIGNOR, Sparser; PMID 28820290]
ALDH2: Thr356 [PhosphoSite, SIGNOR; PMID 30375985]
AMOTL1: Ser793 [PhosphoSite, SIGNOR; PMID 25373897]
ARMC10: Ser45 [PhosphoSite, SIGNOR; PMID 30631047]
ATG9A: Ser761 [PhosphoSite, SIGNOR; PMID 25266655]
BAIAP2: Ser366 [SIGNOR; PMID 19933840, 22137581]
BECN1: Ser90 [PhosphoSite, Sparser; PMID 30057310]; Ser93 [PhosphoSite, Sparser; PMID 30057310]; Ser96 [PhosphoSite]; Thr388 [PhosphoSite]
BRAF: Ser729 [PhosphoSite, RLIMS-P, Sparser; PMID 24095280]
BTRC: Ser82 [PhosphoSite, SIGNOR; PMID 31406304]
CASP6: Ser257 [KEA; PMID 15273717]
CCNY: Ser326 [PhosphoSite, SIGNOR; PMID 32723157]
CD274: Ser195 [PhosphoSite, Sparser; PMID 30118680, 32467592, 34088360]; Ser283 [PhosphoSite, Sparser; PMID 33909988]
CDC27: Ser379 [SIGNOR; PMID 22137581]
CDKN1B: Thr198 [HPRD, PhosphoSite, REACH, SIGNOR, phosphoELM; PMID 25122135, 30033086]
CFTR: Ser737 [HPRD, PhosphoSite, SIGNOR, phosphoELM; PMID 19095655]; Ser768 [HPRD, PhosphoSite, SIGNOR, phosphoELM; PMID 19095655]; Ser813 [PhosphoSite]
CGN: Ser137 [PhosphoSite]
CHKA: Ser279 [SIGNOR; PMID 34929314]
CRTC2: Ser170 [SIGNOR; PMID 21892142]; Ser171 [SIGNOR; PMID 20577053]
CRY1: Ser71 [SIGNOR; PMID 21892142, 19833968]; Ser280 [SIGNOR; PMID 19833968]
CSNK1E: Ser389 [HPRD, KEA, PhosphoSite, SIGNOR, phosphoELM; PMID 17525164]
CTBP1: Ser158 [PhosphoSite, RLIMS-P, SIGNOR; PMID 23291169]
CTH: Ser346 [SIGNOR; PMID 37922764]; Thr355 [SIGNOR; PMID 37922764]
CTTN: Thr401 [PhosphoSite]
DDIT3: Ser30 [PhosphoSite, REACH, SIGNOR, Sparser; PMID 27650555]
DNM1L: Ser637 [PhosphoSite, RLIMS-P; PMID 23979843]
DNMT1: Ser714 [SIGNOR; PMID 28143904]; Ser730 [PhosphoSite]
EEF2K: Ser78 [HPRD, KEA, PhosphoSite, SIGNOR, phosphoELM; PMID 14709557, 15024086]; Ser366 [HPRD, KEA, SIGNOR; PMID 11171059, 11500364, 14709557, 15024086]; Ser398 [HPRD, KEA, PhosphoSite, SIGNOR, phosphoELM; PMID 14709557, 15024086, 22669845]
EGFR: Thr892 [PhosphoSite]
EGLN1: Ser61 [SIGNOR; PMID 35538889]; Ser136 [SIGNOR; PMID 35538889]
EP300: Ser89 [HPRD, KEA, PhosphoSite, SIGNOR, phosphoELM; PMID 11020388, 12379484, 12590608, 15006641, 21940946]
EPM2A: Ser25 [PhosphoSite, SIGNOR; PMID 21728993]
ERBB2: Thr900 [PhosphoSite]
EXO1: Ser746 [PhosphoSite]
EZH2: Thr311 [PhosphoSite]
FANCA: Ser347 [PhosphoSite, SIGNOR; PMID 27449087]
FH: Ser75 [PhosphoSite, SIGNOR, Sparser; PMID 28628081, 29930302]
FOXO1: Ser22 [PhosphoSite]; Thr649 [PhosphoSite]
FOXO3: Ser30 [PhosphoSite]; Thr179 [PhosphoSite, SIGNOR; PMID 17711846]; Ser399 [PhosphoSite, SIGNOR; PMID 17711846]; Ser413 [PhosphoSite, SIGNOR; PMID 17711846, 22848740]; Ser555 [PhosphoSite, SIGNOR; PMID 17711846]; Ser588 [PhosphoSite, SIGNOR; PMID 17711846]; Ser626 [PhosphoSite, SIGNOR; PMID 17711846]
GAPDH: Ser122 [PhosphoSite, SIGNOR, Sparser; PMID 26626483, 32370188]
GAPVD1: Ser902 [PhosphoSite]
GBF1: Thr1337 [HPRD, PhosphoSite, SIGNOR, Sparser; PMID 18063581, 24728583]
GFPT1: Ser242 [SIGNOR; PMID 19170765]; Ser243 [PhosphoSite]; Ser261 [HPRD, PhosphoSite, SIGNOR, phosphoELM; PMID 17941647]
GLI1: Ser102 [PhosphoSite, SIGNOR; PMID 26190112]; Ser408 [PhosphoSite, SIGNOR; PMID 26190112, 26843621]; Thr1074 [PhosphoSite, SIGNOR; PMID 26190112]
GRIK2: Ser715 [HPRD, KEA, phosphoELM; PMID 8094892, 8163463, 93174282]
GSR: Thr507 [PhosphoSite, SIGNOR; PMID 31530934]
GYS1: Ser8 [SIGNOR; PMID 22233421]
GYS2: Ser8 [SIGNOR; PMID 22233421]
HAT1: Ser190 [PhosphoSite, SIGNOR; PMID 28143904]
HDAC5: Ser259 [PhosphoSite, REACH, SIGNOR, Sparser; PMID 21892142, 27010499, 33505595]; Ser260 [HPRD, PhosphoSite, phosphoELM]; Ser498 [PhosphoSite, REACH, SIGNOR, Sparser; PMID 21892142, 27010499]; Ser499 [HPRD, PhosphoSite, phosphoELM]
HDAC7: Ser155 [SIGNOR; PMID 21892142]; Ser358 [SIGNOR; PMID 21892142]
HIPK2: Thr119 [PhosphoSite, SIGNOR; PMID 23871434]; Ser121 [PhosphoSite, SIGNOR; PMID 23871434]; Thr1114 [PhosphoSite, SIGNOR; PMID 23871434]; Thr1116 [SIGNOR; PMID 23871434]
HNF4A: Ser291 [KEA; PMID 12740371]; Ser303 [SIGNOR; PMID 12740371]; Ser313 [HPRD, KEA, PhosphoSite, phosphoELM; PMID 12740371]
HSF1: Ser121 [PhosphoSite, Sparser; PMID 28183718, 28890254]
INSIG1: Thr222 [PhosphoSite, SIGNOR; PMID 30733434]
IRS1: Ser794 [PhosphoSite]
JAK1: Ser515 [PhosphoSite]; Ser518 [PhosphoSite]
KCNA5: Ser559 [PhosphoSite, SIGNOR; PMID 30279167]; Ser592 [PhosphoSite, SIGNOR; PMID 30279167]
KIF4A: Ser801 [PhosphoSite, SIGNOR; PMID 28992084]
KLC1: Ser521 [HPRD, PhosphoSite, phosphoELM]
KLC2: Ser545 [PhosphoSite]; Ser582 [HPRD, PhosphoSite, SIGNOR, phosphoELM; PMID 21725060]
KPNA2: Ser105 [PhosphoSite, SIGNOR, phosphoELM; PMID 15342649]
LIPE: Ser400 [KEA; PMID 2165906]; Ser565 [KEA, Sparser; PMID 15033481, 16188906, 18398140, 21284985, 21430087, 23405163, 25435891, 29190946, 33508908]; Ser855 [HPRD, PhosphoSite, SIGNOR, phosphoELM; PMID 9636039]
MAPT: Ser214 [PhosphoSite, SIGNOR; PMID 10090741, 21204788]; Thr231 [PhosphoSite, SIGNOR; PMID 21204788]; Ser262 [PhosphoSite, SIGNOR; PMID 21204788]; Ser267 [SIGNOR; PMID 10090741]; Ser352 [SIGNOR; PMID 21204788]; Ser355 [SIGNOR; PMID 10090741]; Ser356 [PhosphoSite]; Ser396 [PhosphoSite, SIGNOR; PMID 21204788]; Ser420 [SIGNOR; PMID 21204788]; Ser422 [PhosphoSite]; Ser549 [HPRD, PhosphoSite, phosphoELM]; Thr566 [HPRD, PhosphoSite, phosphoELM]; Ser597 [HPRD, PhosphoSite, phosphoELM]; Ser691 [HPRD, PhosphoSite]; Ser731 [HPRD, PhosphoSite, phosphoELM]; Ser757 [HPRD, PhosphoSite]
MCU: Ser57 [PhosphoSite, SIGNOR, Sparser; PMID 32499574, 30858581]
MDM4: Ser342 [PhosphoSite]
MFF: Ser155 [SIGNOR, Sparser; PMID 26816379, 32714603]; Ser172 [PhosphoSite, SIGNOR, Sparser; PMID 26816379, 32714603]
MKNK1: Ser353 [PhosphoSite]
MTOR: Ser1261 [SIGNOR; PMID 31186373]; Thr2446 [HPRD, KEA, PhosphoSite, phosphoELM; PMID 14970221]
NCL: Ser328 [PhosphoSite, Sparser; PMID 33987205]
NEDD4L: Ser795 [PhosphoSite, SIGNOR; PMID 21501591]
NET1: Ser100 [PhosphoSite]
NFE2L2: Ser374 [PhosphoSite, SIGNOR, Sparser; PMID 31805502]; Ser408 [PhosphoSite, SIGNOR; PMID 31805502]; Ser433 [PhosphoSite, SIGNOR; PMID 31805502]
NOS3: Thr495 [SIGNOR, Sparser; PMID 24379783, 30217073]; Ser633 [HPRD, PhosphoSite, phosphoELM]; Ser1177 [HPRD, KEA, PhosphoSite, REACH, SIGNOR, phosphoELM; PMID 10376603, 11696579, 12446767, 12791703, 16043647, 16126727, 11729179, 18303014, 21597006]
NR2C2: Ser351 [SIGNOR; PMID 21478464]
PAK2: Ser20 [SIGNOR; PMID 22137581]
PAQR3: Thr32 [PhosphoSite, SIGNOR; PMID 26834238]
PARP1: Ser177 [PhosphoSite]
PDHA1: Ser295 [PhosphoSite, SIGNOR; PMID 33022274]; Ser314 [PhosphoSite, SIGNOR; PMID 33022274]
PFKFB2: Ser466 [HPRD, KEA, PhosphoSite, SIGNOR, phosphoELM; PMID 12853467, 17924679, 18669648, 18767875, 19413330, 19651622, 20068231, 1322130, 11069105, 20640476]
PFKFB3: Ser461 [HPRD, KEA, PhosphoSite, SIGNOR, phosphoELM; PMID 12065600, 9836440]
PHKA1: Ser1018 [KEA; PMID 10487978, 10937878, 2108025]; Ser1020 [KEA; PMID 10937878, 2108025]
PIAS1: Ser510 [PhosphoSite, SIGNOR; PMID 27256105]
PIKFYVE: Ser307 [SIGNOR; PMID 23905686]
PLD1: Ser505 [PhosphoSite, SIGNOR; PMID 20231899]
POU2F1: Ser335 [PhosphoSite]; Ser385 [SIGNOR; PMID 1684878, 9368058]
PPARGC1A: Thr178 [SIGNOR; PMID 17609368, 20640476]; Ser539 [SIGNOR; PMID 17609368, 20640476]
PPP1R12C: Ser452 [HPRD, PhosphoSite, SIGNOR; PMID 22137581]
PPP1R3C: Ser33 [PhosphoSite, SIGNOR; PMID 19171932]; Ser293 [PhosphoSite]
PPP2R5C: Ser298 [PhosphoSite]; Ser329 [PhosphoSite]; Ser336 [PhosphoSite]; Ser367 [PhosphoSite]
PRKAA1: Thr183 [KEA, PhosphoSite; PMID 14511394, 14614828, 14985505, 15980064, 8910387]; Thr198 [HPRD, KEA, PhosphoSite, phosphoELM; PMID 14511394, 14614828, 14985505, 15980064, 8910387]; Ser360 [PhosphoSite]; Ser375 [PhosphoSite]; Thr388 [PhosphoSite]; Thr403 [PhosphoSite]; Ser486 [PhosphoSite, SIGNOR; PMID 17023420]; Ser494 [PhosphoSite]; Ser496 [PhosphoSite, RLIMS-P; PMID 27784766]; Ser501 [HPRD, PhosphoSite, phosphoELM]; Ser509 [PhosphoSite]; Ser511 [HPRD, PhosphoSite, phosphoELM]
PRKAA2: Thr172 [KEA; PMID 10642499]
PRKAB1: Ser24 [HPRD, PhosphoSite, phosphoELM]; Thr80 [PhosphoSite]; Ser108 [HPRD, PhosphoSite, SIGNOR, phosphoELM; PMID 17728241]; Thr148 [PhosphoSite]; Thr158 [PhosphoSite]; Ser174 [PhosphoSite]; Ser177 [PhosphoSite]
PRKN: Ser9 [PhosphoSite]
PRPS1: Ser180 [PhosphoSite, SIGNOR; PMID 29074724]
PRPS2: Ser180 [PhosphoSite, SIGNOR; PMID 29074724]
PTS: Thr58 [PhosphoSite]
RACK1: Thr50 [PhosphoSite]
RAF1: Ser259 [KEA, PhosphoSite, SIGNOR; PMID 10576742, 11971957, 11997508, 12801936]; Ser621 [HPRD, KEA, PhosphoSite, SIGNOR, phosphoELM; PMID 11971957, 19007248, 19651622, 20068231, 20166139, 9091312, 9710607]
RASAL2: Ser351 [PhosphoSite]
RB1: Ser811 [SIGNOR; PMID 19217427]
RBBP7: Ser314 [PhosphoSite, SIGNOR; PMID 28143904]
RPTOR: Ser722 [PhosphoSite, SIGNOR; PMID 18439900]; Ser792 [PhosphoSite, SIGNOR, phosphoELM; PMID 18439900]
RRN3: Ser635 [PhosphoSite, SIGNOR; PMID 19815529]
RUNX2: Ser118 [PhosphoSite]
SCN5A: Thr101 [PhosphoSite, SIGNOR; PMID 30759345, 33410863]
SIRT2: Thr101 [PhosphoSite]
SIRT7: Thr153 [PhosphoSite, SIGNOR; PMID 27511885]
SKP2: Ser256 [PhosphoSite]
SLC12A1: Ser122 [SIGNOR; PMID 17341212]; Ser130 [PhosphoSite]
SLC12A2: Ser77 [PhosphoSite, SIGNOR; PMID 24702155]; Ser242 [PhosphoSite]
SLC9A3: Ser555 [SIGNOR; PMID 38047302]; Ser563 [SIGNOR; PMID 38047302]
SNAI1: Ser92 [SIGNOR; PMID 19923321]
SNX17: Ser437 [PhosphoSite, REACH; PMID 26456332]
SQSTM1: Ser294 [PhosphoSite]
SREBF1: Ser372 [PhosphoSite]; Ser396 [SIGNOR, Sparser; PMID 21459323, 23825667]
SRSF1: Ser133 [PhosphoSite]
STBD1: Ser175 [PhosphoSite]
STIM1: Ser257 [PhosphoSite, SIGNOR; PMID 31381180]; Ser521 [PhosphoSite]
SYK: Ser178 [PhosphoSite]
SYN1: Ser9 [SIGNOR; PMID 10880969]
TBC1D1: Ser237 [PhosphoSite, SIGNOR, Sparser; PMID 17995453, 27826658]; Thr596 [PhosphoSite]
TET2: Ser99 [PhosphoSite, SIGNOR, Sparser; PMID 30022161, 31164154, 33520997]
TNNI3: Ser23 [PhosphoSite]; Ser24 [PhosphoSite]; Ser150 [PhosphoSite]
TP53: Ser15 [SIGNOR, Sparser; PMID 15866171, 28797070]; Thr18 [HPRD, PhosphoSite, phosphoELM]; Ser20 [HPRD, PhosphoSite, phosphoELM]
TP53BP1: Ser1317 [PhosphoSite]
TP73: Ser426 [PhosphoSite]
TSC2: Ser1387 [PhosphoSite, REACH, SIGNOR; PMID 16959574, 30250195]
TXNIP: Ser308 [PhosphoSite, SIGNOR; PMID 23453806]
ULK1: Ser317 [SIGNOR, Sparser; PMID 19584320, 21205641, 27325266, 28295473]; Ser556 [PhosphoSite, RLIMS-P, SIGNOR, Sparser; PMID 19584320, 21205641, 25980607, 32168879]; Ser638 [HPRD, PhosphoSite, SIGNOR, phosphoELM; PMID 19584320, 21205641]
USP10: Ser76 [PhosphoSite, SIGNOR; PMID 26876938]
VASP: Thr278 [HPRD, PhosphoSite, SIGNOR, Sparser, phosphoELM; PMID 17082196, 20191567]; Ser322 [SIGNOR; PMID 21945940]
YAP1: Ser61 [PhosphoSite]; Ser94 [PhosphoSite, SIGNOR, Sparser; PMID 29366442, 32271880, 25751140]
YBX2: Thr115 [SIGNOR; PMID 37860762]
ZNF692: Ser470 [PhosphoSite, SIGNOR; PMID 17097062]; Ser475 [PhosphoSite]